Pathway figure: The cystathionine Beta-synthase / H2S pathway in the development of cellular metabolic dysfunction and pseudohypoxia in down syndrome
Paper: Role of the cystathionine β-synthase / H2S pathway in the development of cellular metabolic dysfunction and pseudohypoxia in down syndrome. Theodora Panagaki, et al. Redox Biol. 2022 Sep;55:102416. PMC9356176, F12
Automatic matches of the figure's words to Homo sapiens gene names (unchecked): GAPDH, PSPH, ACLY, FAS, CS, WNK3

Caption: Summary of the DS-associated central carbon metabolism and related pathways assessed by the fluxomics method. Blue arrows: normal direction of the fluxes under physiological conditions. Red arrows: shifts induced in DS; yellow arrows: shifts in DS cells induced by AOAA. (For interpretation of the references to color in this figure legend, the reader is referred to the Web version of this article.)
